Reaction: ATP + Choline <-> ADP + Choline phosphate (SABIO-RK)

Homo sapiens: choline kinase (EC 2.7.1.32), CHKA (P35790). Source: Elucidation of human choline kinase crystal structures in complex with the products ADP or phosphocholine (PMID 17007874).
  - ATP + Choline => ADP + Choline phosphate; tissue liver; rate law Michaelis-Menten; pH 7.5, 37 °C; kcat 83.1 s^-1, Km(Choline) 9.8e-05 M, concentration(Choline) 0 to 0.004 M, concentration(ATP) 0.002 M
  - Choline + ATP => Choline phosphate + ADP; tissue liver; rate law Michaelis-Menten; pH 7.5, 37 °C; kcat 83.1 s^-1, Km(ATP) 0.00041 M, concentration(ATP) 0 to 0.002 M, concentration(Choline) 0.004 M
  - Choline + ATP => ADP + Choline phosphate; tissue liver; kcat 71.5 s^-1, concentration(ATP) 0.002 M, Km(Choline) 7.2e-05 M, concentration(Choline) 0 to 0.004 M
  - Choline + ATP => Choline phosphate + ADP; tissue liver; Km(ATP) 0.00045 M, kcat 71.5 s^-1, concentration(Choline) 0.004 M, concentration(ATP) 0 to 0.002 M
  - ATP + Choline => ADP + Choline phosphate; tissue liver; rate law Michaelis-Menten; pH 7.5, 37 °C; concentration(Choline) 0 to 0.004 M, concentration(ATP) 0.002 M, Km(Choline) 0.00169 M, kcat 18.6 s^-1
  - ATP + Choline => Choline phosphate + ADP; tissue liver; rate law Michaelis-Menten; pH 7.5, 37 °C; concentration(ATP) 0 to 0.002 M, Km(ATP) 0.00035 M, kcat 18.6 s^-1, concentration(Choline) 0.004 M
Homo sapiens: choline kinase (EC 2.7.1.32), CHKA (P35790). Source: Differential role of human choline kinase alpha and beta enzymes in lipid metabolism: implications in cancer onset and treatment (PMID 19915674).
  - Choline + ATP => Choline phosphate + ADP; rate law Michaelis-Menten; recombinant; pH 8, 37 °C; Km(Choline) 0.0002 ± 4e-05 M, concentration(ATP) 0.01 M, concentration(Choline) 0 to 0.0002 M
  - ATP + Choline => Choline phosphate + ADP; inhibited by MN58b; concentration(Choline) 0.0002 M, IC50(MN58b) 5e-06 M, concentration(ATP) 0.01 M
Homo sapiens: choline kinase (EC 2.7.1.32), CHKB (Q9Y259). Source: Differential role of human choline kinase alpha and beta enzymes in lipid metabolism: implications in cancer onset and treatment (PMID 19915674).
  - ATP + Choline => ADP + Choline phosphate; rate law Michaelis-Menten; recombinant; pH 8, 37 °C; concentration(ATP) 0.01 M, Km(Choline) 0.00057 ± 8e-05 M, concentration(Choline) 0 to 0.0002 M
  - Choline + ATP => Choline phosphate + ADP; inhibited by MN58b; concentration(Choline) 0.0002 M, concentration(ATP) 0.01 M, IC50(MN58b) 0.0001075 M
Rattus norvegicus: choline kinase (EC 2.7.1.32), Chka (Q01134). Source: Choline kinase and ethanolamine kinase are separate, soluble enzymes in rat liver (PMID 199433).
  - Choline + ATP => Choline phosphate + ADP; tissue liver; pH 8, 37 °C; Km(Choline) 3.3e-05 M, concentration(Choline) 0.00025 M, concentration(ATP) 0.01 M
  - ATP + Choline => Choline phosphate + ADP; tissue liver; inhibited by Ethanolamine; rate law Competitive inhibition; pH 8, 37 °C; Ki(Ethanolamine) 0.0062 M
Secale cereale: choline kinase (EC 2.7.1.32). Source: The regulation of phosphatidylcholine biosynthesis in rye (Secale cereale) roots. Stimulation of the nucleotide pathway by low temperature (PMID 3036101).
  - ATP + Choline => ADP + Choline phosphate; tissue root; specific enz. activity 1.194e-08 ± 1.667e-09 mol s^-1 g^-1, concentration(Choline) 0.0008 M, concentration(ATP) 0.002 M
  - ATP + Choline => Choline phosphate + ADP; tissue root; concentration(ATP) 0.002 M, specific enz. activity 7.889e-08 ± 7.778e-09 mol s^-1 g^-1, concentration(Choline) 0.0008 M
  - Choline + ATP => ADP + Choline phosphate; tissue root; concentration(ATP) 0.002 M, specific enz. activity 4.333e-08 ± 2.222e-09 mol s^-1 g^-1, concentration(Choline) 0.0008 M